# hsa-miR-1304-5p

Organism: Homo sapiens
Source: miRTarBase
Content: experimentally tested microRNA to target interactions; genes are those of the organism named

Weak evidence from CLASH, PMID 23622248 (1):
- PDIA6 (protein disulfide isomerase family A member 6)

Weak evidence from HITS-CLIP, PMID 19536157 (4):
ALDH1A3, FGG, GCH1, TNS1

Weak evidence from HITS-CLIP, PMID 23313552 (11):
- CALU (calumenin)
- C1orf52 (chromosome 1 open reading frame 52)
- GPRC5A (G protein-coupled receptor class C group 5 member A)
- PTPDC1 (protein tyrosine phosphatase domain containing 1)
- B4GALT7 (beta-1,4-galactosyltransferase 7)
- SLC2A5 (solute carrier family 2 member 5)
- COX18 (cytochrome c oxidase assembly factor COX18)
- GSN (gelsolin)
- LYPD3 (LY6/PLAUR domain containing 3)
- STEEP1 (STING1 ER exit protein 1)
- NNMT (nicotinamide N-methyltransferase)

Weak evidence from HITS-CLIP, PMID 23706177 (1):
RFC2

Weak evidence from HITS-CLIP, PMID 23824327 (18):
- A2ML1 (alpha-2-macroglobulin like 1)
- ANKS6 (ankyrin repeat and sterile alpha motif domain containing 6)
- CACNA1B (calcium voltage-gated channel subunit alpha1 B)
- DENND5B (DENN domain containing 5B)
- FBXW8 (F-box and WD repeat domain containing 8)
- HMGCS1 (3-hydroxy-3-methylglutaryl-CoA synthase 1)
- KIF3A (kinesin family member 3A)
- NMNAT2 (nicotinamide nucleotide adenylyltransferase 2)
- NRXN3 (neurexin 3)
- OMA1 (OMA1 zinc metallopeptidase)
- OSBPL2 (oxysterol binding protein like 2)
- PCYOX1 (prenylcysteine oxidase 1)
- RPH3AL (rabphilin 3A like (without C2 domains))
- SHMT1 (serine hydroxymethyltransferase 1)
- TFDP2 (transcription factor Dp-2)
- TRIM38 (tripartite motif containing 38)
- ZNF623 (zinc finger protein 623)
- ZWILCH (zwilch kinetochore protein)

Weak evidence from HITS-CLIP, PMID 27418678 (16):
PLSCR1, CEP126, H4C3, KIF3B, TRIM72, RAB9A, SEPTIN14, DSEL, TRMT10C, DARS1, PNPLA3, PTCD3, ADAM12, RNF149, DCP1A, NAA20

Weak evidence from PAR-CLIP, PMID 20371350 (11):
- TTPAL (alpha tocopherol transfer protein like)
- MAP2K6 (mitogen-activated protein kinase kinase 6)
- CHCHD4 (coiled-coil-helix-coiled-coil-helix domain containing 4)
- CCNT1 (cyclin T1)
- LMNB1 (lamin B1)
- MMP17 (matrix metallopeptidase 17)
- HNRNPDL (heterogeneous nuclear ribonucleoprotein D like)
- DNAH10OS (dynein axonemal heavy chain 10 opposite strand)
- MED26 (mediator complex subunit 26)
- HIC2 (HIC ZBTB transcriptional repressor 2)
- PDE3A (phosphodiesterase 3A)

Weak evidence from PAR-CLIP, PMID 21572407 (6):
ADIPOR2, FGFRL1, HNRNPA0, KLHL15, RAD18, ZBTB8A

Weak evidence from PAR-CLIP, PMID 22100165 (15):
AGGF1, CCNT2, CKS1B, COXFA4P1, IMP3, KLHL32, PLEKHG4B, RIMS4, SSH3, TMEM50A, TPT1, TRAF6, ZNF439, ZNF491, ZNF774

Weak evidence from PAR-CLIP, PMID 22291592 (1):
ZNF620

Weak evidence from PAR-CLIP, PMID 23446348 (6):
CD59 CSNK2A1 HOXD8 PYCARD ZNF117 ZNF573

Weak evidence from PAR-CLIP, PMID 23592263 (27):
ABCC5 ACSF2 ARIH2 CALM2 CAND1 CARNMT1 CBX5 DDX3X EGF FAABTP HLA-DRA KCND3 MSANTD2 PCGF3 RFT1 SACK1H SERAC1 SLC25A33 SLC35E3 SMAD5 SOCS3 TAF1D TASOR TMBIM6 URM1
ZNF507 ZNF99

Weak evidence from PAR-CLIP, PMID 24398324 (9):
ACVR2B MYC NHLRC3 PLEKHF2 POLD3 SERPINH1 SNTN SPRYD4 TPBG

Weak evidence from PAR-CLIP, PMID 26701625 (5):
- ELF3 (E74 like ETS transcription factor 3)
- HMGA2 (high mobility group AT-hook 2)
- HS6ST1 (heparan sulfate 6-O-sulfotransferase 1)
- LTBP4 (latent transforming growth factor beta binding protein 4)
- RRAS (RAS related)

Weak evidence from PAR-CLIP, PMID 27292025 (4):
CDKN1A, STIM1, FBXL18, SLC45A4
